Vdr, vitamin D receptor (Mus musculus)

Lipid-related gene in the LIPID MAPS Proteome Database (LMP002533). Gene ID 22337. UniProt P48281.

Synonyms: Nr1i1
Alternate names: vitamin D3 receptor; 1,25-dihydroxyvitamin D3 receptor; nuclear receptor subfamily 1 group I member 1
Map Location: 15 F1 15
Function: Nuclear hormone receptor. Transcription factor that mediates the action of vitamin D3 by controlling the expression of hormone sensitive genes. Regulates transcription of hormone sensitive genes via its association with the WINAC complex, a chromatin-remodeling complex. Recruited to promoters via its interaction with the WINAC complex subunit BAZ1B/WSTF, which mediates the interaction with acetylated histones, an essential step for VDR-promoter association. Plays a central role in calcium homeostasis (By similarity). {ECO:0000250}.
Induction: By 1,25-dihydroxyvitamin D(3) in kidney. {ECO:0000269 PubMed:14528024}.
Similarity: Belongs to the nuclear hormone receptor family. NR1 subfamily. {ECO:0000305}.
Similarity: Contains 1 nuclear receptor DNA-binding domain. {ECO:0000255 PROSITE-ProRule:PRU00407}.
Subcellular Location: Nucleus {ECO:0000255 PROSITE- ProRule:PRU00407}.
Subunit: Homodimer in the absence of bound vitamin D3. Heterodimer with RXRA after vitamin D3 binding. Interacts with SMAD3. Interacts with MED1, NCOA1, NCOA2, NCOA3 and NCOA6 coactivators, leading to a strong increase of transcription of target genes. Interacts (in a ligand-dependent manner) with BAZ1B/WSTF. Interacts with SNW1. Interacts with IRX4, the interaction doesn't affect its transactivation activity (By similarity). {ECO:0000250}.
KEGG pathways: Endocrine and other factor-regulated calcium reabsorption; Mineral absorption; Tuberculosis
GO function: calcitriol binding (IEA); calcitriol receptor activity (IEA); DNA binding (IDA); ligand-activated sequence-specific DNA binding RNA polymerase II transcription factor activity (IDA); lithocholic acid binding (IEA); lithocholic acid receptor activity (IEA); sequence-specific DNA binding (IEA); steroid hormone receptor activity (IEA); vitamin D response element binding (IEA); zinc ion binding (IEA)
GO process: calcium ion transport (IMP); cell morphogenesis (IEA); cellular calcium ion homeostasis (IMP); decidualization (IEA); intestinal absorption (IMP); intracellular receptor signaling pathway (IDA); lactation (IMP); mammary gland branching involved in pregnancy (IMP); multicellular organismal development (IMP); negative regulation of keratinocyte proliferation (IEA); negative regulation of transcription, DNA-templated (ISO); negative regulation of transcription from RNA polymerase II promoter (IEA); organ morphogenesis (IMP); positive regulation of apoptotic process involved in mammary gland involution (IMP); positive regulation of keratinocyte differentiation (IEA); positive regulation of transcription from RNA polymerase II promoter (IEA); positive regulation of vitamin D 24-hydroxylase activity (IEA); regulation of calcidiol 1-monooxygenase activity (IMP); regulation of transcription, DNA-templated (IDA); skeletal system development (IMP)
GO component: nucleus (IEA)
Domains: Nuclear hormone receptor, ligand-binding; Nuclear hormone receptor, ligand-binding, core; Steroid hormone receptor; Vitamin D receptor; Zinc finger, NHR/GATA-type; Zinc finger, nuclear hormone receptor-type